Organism: not recorded

Reactions catalysed
L-Glutamine + Water => L-Glutamic acid + Ammonia

Enzyme or complex: Glutaminase liver isoform, mitochondrial (Glutaminase 2, GLS2, UniProt E1BHZ6)